danusertib
Homo sapiens, Comparative Toxicogenomics Database, MeSH C523797

Interactions in context:
- ABCG2 protein results in decreased susceptibility to danusertib (PMID 21541334)
